A lipid-related gene of Homo sapiens (LIPID MAPS Proteome Database).

Summary: The protein encoded by this gene is a Golgi stack membrane protein that is involved in the creation of a precursor of the H antigen, which is required for the final step in the soluble A and B antigen synthesis pathway. This gene is one of two encoding the galactoside 2-L-fucosyltransferase enzyme. Two transcript variants encoding the same protein have been found for this gene. [provided by RefSeq, Jul 2008]
KEGG pathways: Glycosphingolipid biosynthesis - globo series; Glycosphingolipid biosynthesis - lacto and neolacto series; Metabolic pathways
GO function: galactoside 2-alpha-L-fucosyltransferase activity (IEA)
GO component: membrane (IEA)
Domains: Glycosyl transferase, family 11

Together, these records describe FUT2, fucosyltransferase 2 (secretor status included) (Homo sapiens).